# MITF -RAF1 complex

Organism: Homo sapiens
Source: CORUM
Cell line: HEK293T cells
Purification: anti bait coimmunoprecipitation
Reference: PMID 35091687

RAF1 (CRAF) directly binds to MITF to negatively regulate MITF transcriptional activity. By binding of RAF1 (CRAF) to MITF, MITF is relocalized from nucleus to cytoplasm.

Subunits (2):
- MITF (melanocyte inducing transcription factor): Microphthalmia-associated transcription factor
- RAF1 (Raf-1 proto-oncogene, serine/threonine kinase): RAF proto-oncogene serine/threonine-protein kinase

Synonyms: CRAF-MITF complex
Functions: cytosol; regulation of gene expression; regulation of cell population proliferation
